Type II diabetes mellitus
Signed signalling graph, receptors to effectors. Organism: Homo sapiens.
Genes (48): ABCC8, ADIPOQ, CACNA1A, CACNA1B, CACNA1C, CACNA1D, CACNA1E, CACNA1G, GCK, HK1, HK2, HK3, HKDC1, IKBKB, INS, INSR, IRS1, IRS2, IRS4, KCNJ11, MAFA, MAPK1, MAPK10, MAPK3, MAPK8, MAPK9, MTOR, PDX1, PIK3CA, PIK3CB, PIK3CD, PIK3CG, PIK3R1, PIK3R2, PIK3R3, PIK3R5, PKLR, PKM, PRKCD, PRKCE, PRKCZ, SLC2A2, SLC2A4, SOCS1, SOCS2, SOCS3, SOCS4, TNF

TNF activates (+) IKBKB; MAPK8; MTOR
MAPK8 (any of MAPK8, MAPK9, MAPK10) activates (+) fatty acid
MAPK8 (any of MAPK8, MAPK9, MAPK10) inhibits (-) IRS1
IKBKB activates (+) fatty acid
IKBKB inhibits (-) IRS1
KCNJ11 activates (+) CACNA1A; ATP; potassium atom
SOCS4 (any of SOCS4, SOCS1, SOCS2, SOCS3) inhibits (-) IRS1; INSR
PRKCD (any of PRKCD, PRKCE) activates (+) D-glucopyranose
PRKCD (any of PRKCD, PRKCE) inhibits (-) IRS1
GCK (any of GCK, HK1, HK2, HK3, HKDC1) activates (+) PKLR; D-glucopyranose
PKLR (any of PKLR, PKM) activates (+) pyruvate
ABCC8 activates (+) CACNA1A; ATP
CACNA1A (any of CACNA1A, CACNA1B, CACNA1C, CACNA1D, CACNA1E, CACNA1G) activates (+) INS
ADIPOQ activates (+) SLC2A4
PDX1 activates (+) INS
MAFA activates (+) INS
INS activates (+) Glucose metabolism
SLC2A2 activates (+) D-glucopyranose
INS activates (+) INSR
INSR activates (+) MAPK1; IRS1
IRS1 activates (+) PIK3R5
MAPK1 (any of MAPK1, MAPK3) activates (+) IRS1
PIK3R5 (any of PIK3R5, PIK3CA, PIK3CB, PIK3CD, PIK3CG, PIK3R1, PIK3R2, PIK3R3) activates (+) MTOR; SLC2A4
SLC2A4 activates (+) Sugar transport
MTOR inhibits (-) IRS1
IRS1 (any of IRS1, IRS4, IRS2) activates (+) PIK3R5